# senecionine,NADPH:oxygen oxidoreductase (N-oxide-forming)
KEGG reaction R07373

## Equation
Senecionine + NADPH + H+ + Oxygen <=> Senecionine N-oxide + NADP+ + H2O

## Compounds
* H2O (C00001, H2O)
* NADPH (C00005, C21H30N7O17P3)
* NADP+ (C00006, C21H29N7O17P3)
* Oxygen (C00007, O2)
* H+ (C00080, H)
* Senecionine (C06176, C18H25NO5)
* Senecionine N-oxide (C15612, C18H25NO6)

## Substrate-product pairs
* NADPH / NADP+ (RC00001)
* Senecionine / Senecionine N-oxide (RC01995)

## Pathways
* Tropane, piperidine and pyridine alkaloid biosynthesis (map00960)
* Biosynthesis of secondary metabolites (map01110)

## Enzymes
* senecionine N-oxygenase (EC 1.14.13.101)

## Orthologs
* senecionine N-oxygenase (SNO, K13608)

## Cross-references
* RHEA: 11423
